Organism: Clostridium kluyveri (strain ATCC 8527 / DSM 555 / NBRC 12016 / NCIMB 10680 / K1)

Sub-pathway: (R)-pantoate from 3-methyl-2-oxobutanoate
Step 1 of 2: 3-methyl-2-oxobutanoate hydroxymethyltransferase, gene panB (CKL_0637), UniProt A5N5W0, EC 2.1.2.11
  (6R)-5,10-methylene-5,6,7,8-tetrahydrofolate + 3-methyl-2-oxobutanoate + H2O = 2-dehydropantoate + (6S)-5,6,7,8-tetrahydrofolate [RHEA:11824]
  Cofactors: Mg(2+)
  Location: Cytoplasm
  Function: Catalyzes the reversible reaction in which hydroxymethyl group from 5,10-methylenetetrahydrofolate is transferred onto alpha-ketoisovalerate to form ketopantoate.
  Evidence for the pathway: by sequence model

Sub-pathway: beta-alanine from L-aspartate
Step 1 of 1: Aspartate 1-decarboxylase, gene panD (CKL_1623), UniProt A5N8N4, EC 4.1.1.11
  L-aspartate + H(+) = beta-alanine + CO2 [RHEA:19497]
  Cofactors: pyruvate
  Location: Cytoplasm
  Function: Catalyzes the pyruvoyl-dependent decarboxylation of aspartate to produce beta-alanine.
  Evidence for the pathway: by sequence model

Pathway: (R)-pantothenate biosynthesis (cofactor biosynthesis) in Clostridium kluyveri (strain ATCC 8527 / DSM 555 / NBRC 12016 / NCIMB 10680 / K1).
